Class: enzyme

Ligands:
1. AZD6605 (inhibitor, inhibition; pIC50 8.3; human)
2. CL82198 (inhibitor, inhibition, selective; human)
3. [this target] tracer  [18F]5j (inhibitor, inhibition, selective; pIC50 7.8; human; PMID 37158732)
4. PF-152 (inhibitor, inhibition; pIC50 8.8; human; PMID 26653735)
5. SL422 (inhibitor, inhibition; pKi 9.4; human; PMID 11472217)
6. TP0556351 (inhibitor, inhibition; pIC50 6.8; human; PMID 35687819)
7. WAY170523 (inhibitor, inhibition, selective; human)
8. [18F]FMBP (inhibitor, inhibition, selective; pIC50 7.2; human; PMID 34231104)
9. apratastat (inhibitor, inhibition; pIC50 8.1; human; PMID 16426848)
10. batimastat (inhibitor, inhibition, non-selective; pIC50 8.3; human; PMID 12877590)
11. compound 1 [PMID: 17935984] (inhibitor, inhibition; pIC50 9.2; human; PMID 17935984)
12. compound 15 [PMID: 22017539] (inhibitor, inhibition, selective; pIC50 9.0; human; PMID 22017539)
13. ilomastat (inhibitor, inhibition, non-selective; pIC50 9.6; human; PMID 35687819)
14. marimastat (inhibitor, inhibition, non-selective; pIC50 8.7; human; PMID 37158732)
15. prinomastat (inhibitor, inhibition; pIC50 10.4; human; PMID 16789888)

Target: MMP13
Family: M10: Matrix metallopeptidase
Genes: human MMP13; mouse Mmp13; rat Mmp13